Relations of Homo sapiens TNFRSF12A in Comparative Toxicogenomics Database, through Pathway Commons
This database curates links between chemicals and genes. Its gene-to-gene pairs are inferred by rule, often only because both genes are linked to the same chemical, so the cited papers may not show a direct effect.

TNFRSF12A has its expression controlled by INS [PMID 28628672]; NOG [PMID 27188386]; PIK3CA [PMID 20453058]; XPA [PMID 18585952].
TNFRSF12A is affected by (-)-citrinin [PMID 30428381]; (-)-epigallocatechin 3-gallate [PMID 22079256]; 17beta-estradiol [PMID 19426747, 19484750, 20106945]; 2,3,7,8-tetrachlorodibenzodioxine [PMID 20106945, 21215274, 21632981, 33387578]; 3-isobutyl-1-methyl-7H-xanthine [PMID 28628672]; 8-Br-cAMP [PMID 22079614]; Arsenic [PMID 24675094]; Arsenic Trioxide [PMID 19128835]; Delta(9)-tetrahydrocannabinol [PMID 29691375]; Enterolactone [PMID 19167446]; Lactic Acid [PMID 30851411]; Licochalcone B [PMID 33647349]; N(alpha)-methyl-L-tryptophan [PMID 31054353]; N-nitrosodiethylamine [PMID 19638242, 21527772, 24535843]; Selenium [PMID 19244175]; Silver [PMID 28959546]; T-2 toxin [PMID 26141394, 34581912]; Zinc deficiency [PMID 18593933]; aflatoxin B1 [PMID 27153756]; all-trans-retinoic acid [PMID 20349282]; antimycin A [PMID 33512557]; arachidonic acid [PMID 16704987]; aripiprazole [PMID 31476115]; arsenite(3-) [PMID 18191166, 18585952]; azathioprine [PMID 22623647].
TNFRSF12A is affected by benzo[a]pyrene [PMID 21632981, 22228805, 22316170, 22610609, 26238291, 32234424]; beta-naphthoflavone [PMID 19737606]; bis(2-ethylhexyl) phthalate [PMID 31163220]; bisphenol A [PMID 28628672, 30903817]; butanal [PMID 26079696]; cadmium atom [PMID 22562489]; calcitriol [PMID 21592394]; cannabidiol [PMID 27932991]; carbamazepine [PMID 25979313]; chloropicrin [PMID 26352163]; cisplatin [PMID 27392435]; cobalt dichloride [PMID 19376846, 24386269]; copper(II) sulfate [PMID 19549813]; coumestrol [PMID 19167446]; crocidolite asbestos [PMID 18687144]; cyclosporin A [PMID 20106945, 25562108, 27585667]; cylindrospermopsin [PMID 24921660]; dexamethasone [PMID 25047013, 28628672]; diazinon [PMID 22964155]; dorsomorphin [PMID 27188386]; doxorubicin [PMID 25896364, 29803840, 32289291, 34047412, 36227756]; entinostat [PMID 26272509, 27188386]; ethanol [PMID 31059573]; etoposide [PMID 19426747]; formaldehyde [PMID 18499655, 20884683, 27664576].
TNFRSF12A is affected by genistein [PMID 16705744]; hydrogen peroxide [PMID 20044591, 32949572]; hydroquinone [PMID 31256213]; indometacin [PMID 28628672]; iron dichloride [PMID 35984750]; leflunomide [PMID 28988120]; menadione [PMID 20044591]; methotrexate [PMID 21678067]; methylmercury chloride [PMID 28001369]; nickel atom [PMID 24768652, 25583101]; ochratoxin A [PMID 30428381]; ozone [PMID 17095637, 19555225, 25658374, 26667333, 31476115, 35430440]; panobinostat [PMID 26272509, 27188386]; paracetamol [PMID 17202762, 18544908, 22230336, 29067470, 29246445, 33387578]; pentanal [PMID 26079696]; perfluorononanoic acid [PMID 32588087]; phenobarbital [PMID 19159669]; phenylmercury acetate [PMID 26272509, 27188386]; potassium chromate [PMID 22079256]; quercetin [PMID 21632981]; silicon dioxide [PMID 25895662]; succimer [PMID 26378955]; sunitinib [PMID 31533062]; testosterone [PMID 20403060, 21592394]; thapsigargin [PMID 29453283].
TNFRSF12A is affected by torcetrapib [PMID 23228038]; triacsin C [PMID 16704987]; trichostatin A [PMID 26272509, 27188386]; tunicamycin [PMID 22378314, 29453283]; valproic acid [PMID 23179753, 26272509, 27188386, 28001369]; vorinostat [PMID 27188386]; zoledronic acid [PMID 20349282].